pomt2 (ZFIN:ZDB-GENE-070112-1002)
Organism: Danio rerio
Type: Gene Ontology causal activity model

Annotated activities:
- pomt2 has dolichyl-phosphate-mannose-protein mannosyltransferase activity [genetic interaction: PMID 20466645]
- pomt2 acts causally upstream of or within protein O-linked glycosylation via mannose [genetic interaction: PMID 20466645]